Proposed mechanisms for the differential effects of free EPA and LPC-EPA
Dietary lysophosphatidylcholine-EPA enriches both EPA and DHA in the brain: potential treatment for depression. Poorna C. R. Yalagala, et al. J Lipid Res. 2019 Mar;60(3):566-578. PMC6399499, F8

Proposed mechanisms for the differential effects of free EPA and LPC-EPA. Whereas free EPA (as well as EPA from fish oil and krill oil) is absorbed as TAG, LPC-EPA is absorbed as PC or LPC. The liver secretes more LPC-EPA and LPC-DHA after the uptake of phospholipid-EPA than after the uptake of TAG-EPA. The sodium-dependent symporter at the blood-brain barrier (Mfsd2a) facilitates the uptake of LPC-EPA and LPC-DHA by the brain. Part of the EPA taken up by the brain through this pathway is converted to DHA, and both EPA and DHA are incorporated into membrane lipids. LPC-EPA (and LPC-DHA) may also take part in transesterification reactions with endogenous ARA-containing phospholipids, resulting in the displacement of ARA and its subsequent oxidation of the latter by the β-oxidation pathway. This accounts for the loss of ARA after feeding EPA. In contrast to LPC-EPA, the free EPA generated in the plasma is taken up by diffusion and enters a different metabolic pool where it is preferentially oxidized by the β-oxidation pathway (, ) and, therefore, does not accumulate in the brain membranes.

Automatic matches of the figure's words to Homo sapiens gene names (unchecked): PC, FOXC1
